Pathway figure: illustrates one pathway accounting for the observed silylations, although details on the mechanism await further investigation
Paper: Pd-Catalyzed Synthesis of Allylic Silanes from Allylic Ethers. Ralph Moser, et al. Org Lett. ;12(1):28-31. PMC2804976, SF4
Text mining of the figure suggests these Homo sapiens genes: APEH, SI, HPD, CCN6, AGO2, VSX1

Caption: illustrates one pathway accounting for the observed silylations, although details on the mechanism await further investigation. Initial oxidative addition of Pd(0) to allylic ether 1, aided by presumably high concentrations within micellar nanoreactors, produces allyl palladium intermediates 5, 5’ and 5”, each containing the bidentate ligand. Slow transmetallation of a π-allyl palladium complex 5” suggests that σ-allyl palladium species 5 and/or 5’ more likely undergoes transmetallation with disilane to give allyl silyl palladium 6 and/or 6’, leading to the corresponding branched and/or linear products, respectively, strongly favoring the latter.
